UDPglucose:(20S,22S,25S)-22,25-epoxyfurost-5-ene-3beta,26-diol 3-O-beta-D-glucosyltransferase
KEGG reaction R04577

## Equation
UDP-glucose + Nuatigenin <=> UDP + Nuatigenin 3beta-D-glucopyranoside

## Compounds
  UDP (C00015, C9H14N2O12P2)
  UDP-glucose (C00029, C15H24N2O17P2)
  Nuatigenin (C04715, C27H42O4)
  Nuatigenin 3beta-D-glucopyranoside (C04859, C33H52O9)

## Substrate-product pairs
  UDP / UDP-glucose (RC00005)
  Nuatigenin / Nuatigenin 3beta-D-glucopyranoside (RC00049)

## Enzymes
  nuatigenin 3beta-glucosyltransferase (EC 2.4.1.192)

## Cross-references
  RHEA: 19332
